PKN2: pathway-derived functional interactions
Reactome functional interaction network. Organism: Homo sapiens.

PKN2 acts on [catalysis] ADAM17, AKT1, GRIN1, GRIN2A, GRIN2B, GRIN2C, GRIN2D, GRIN3A, NOS3.
PKN2 is acted on by [activation, same complex, shared input] RHOA.
PKN2 is acted on by [catalysis, same complex, shared input] PDPK1.
PKN2 is acted on by [catalysis] CHRM1, CHRM2, CHRM3, CHRM4, CHRM5.
PKN2 is functionally linked, without direction, to [same complex, shared input] RAC1, RHOB, RHOC.